8-amino-7-oxononanoate biosynthesis II

Organism: Bacillus subtilis 168
Source: BsubCyc 2.6

Steps:
1. a long-chain fatty acyl-[acyl-carrier protein] + 2 reduced flavodoxin + 3 oxygen => a pimeloyl-[acp] + a 1-alkanal + 2 oxidized flavodoxin + 3 H2O + H+ (EC 1.14.15.12; RXN-13834)
   enzyme: pimeloyl-[acp] synthase, encoded by bioI (BSU30190); evidence: experimental, PMID 11368323
2. a pimeloyl-[acp] + L-alanine + H+ => 8-amino-7-oxononanoate + CO2 + a soluble [acyl-carrier protein] (EC 2.3.1.47; RXN-11484)
   enzyme: 8-amino-7-oxononanoate synthase, encoded by bioF (BSU30220)

Genes (2): bioI, bioFC

Identifier: PWY-7147
Synonyms: 7-keto-8-aminopelargonate biosynthesis II
Pathway class: 8-Amino-7-oxononanoate Biosynthesis
Linked pathways: 8-amino-7-oxononanoate -> biotin biosynthesis from 8-amino-7-oxononanoate II

Summary:
General Background

Biotin is a water soluble, heterocyclic cofactor for a small number of enzymes that facilitate the transfer of CO2 during carboxylation, decarboxylation and transcarboxylation reactions involved in fatty acid and carbohydrate metabolism [PMID 11706201, 15012185]. The biotin-requiring enzymes identified so far (including acetyl-CoA carboxylase complex, methylcrotonyl-CoA carboxylase, propionyl-CoA carboxylase, and pyruvate carboxylase) play essential roles in cell metabolism [PMID 8676868]. Biotin may also have functions in metabolism other than its mere catalytic role as an enzyme cofactor. It has been shown that biotin also carries out non-catalytic functions in the expression of methylcrotonyl-CoA carboxylase in Arabidopsis biotin-auxotroph mutants, by modulating and regulating gene expression [PMID 12644697].

Biotin biosynthesis is found in plants, bacteria and certain fungi. Although animals and most fungi cannot synthesize their own biotin, a daily intake is required for normal growth and development [PMID 11322938]. While the biotin biosynthetic pathway has been explored in detail only in bacteria, ongoing success in sequencing whole genomes from other organisms has provided evidence that the general steps in bacterial biotin synthesis are conserved in plants [PMID 11322938].

About This Pathway

Despite the importance and prevalance of biotin, its detailed biosynthetic pathway remained enigmatic for over 70 years. Biotin consists of two fused heterocyclic rings and a pentanoate side chain, and is derived from pimelate. The early steps of the pathway, which are described here, are limited to the synthesis of the precursor pimelate moiety. The late steps of the pathway, which are responsible for forming the two rings in the structure of biotin, are described in biotin biosynthesis from 8-amino-7-oxononanoate I.

The Gram-positive bacterium Bacillus subtilis uses different enzymes/pathways for synthesizing the pimelate moiety either by salvage or de novo. In the salvage pathway, externally-provided pimelate is activated to pimeloyl-CoA (see 8-amino-7-oxononanoate biosynthesis III). In the de novo pathway, which is described here, the pimelate moiety can be generated from a range of long-chain acyl-[acp]" molecules. 

The key enzyme in this pathway is pimeloyl-[acp] synthase, encoded by the bioI gene. This P450 enzyme catalyzes the oxidative C-C bond cleavage of long chain acyl-[acp]s, forming pimeloyl-[acp] [PMID 11368323, 20658980]. Like other cytochrome P450 enzymes, BioI uses the cysteine-ligated active site heme to activate molecular oxygen by two flavodoxin-mediated reductions with NADPH. The proposed mechanism involves four sub-reactions, during which two oxygen atoms are incorporated at position 7 and 8 of the acyl-[acp] molecule, followed by cleavage and incorporation of a third oxygen atom to form 7-oxoheptanoyl-[acp], and its subsequent oxidation to pimeloyl-[acp] (it is still not clear whether the last reaction is spontaneous or catalyzed by the enzyme). The mechanism is similar to that of EC 1.14.15.6, cholesterol monooxygenase (side-chain-cleaving) [PMID 20658980]. Although free fatty acids can be processed by BioI in vitro, the physiological substrates are thought to be acyl-[acp]s [PMID 11368323].
